EC 3.2.1.129: endo-alpha-sialidase

Reaction catalysed:
- Endohydrolysis of (2->8)-alpha-sialosyl linkages in oligo- or poly(sialic) acids
Other names: endo-N-acetylneuraminidase; endoneuraminidase; poly(alpha-2,8-sialosyl) endo-N-acetylneuraminidase
Comments:
- Although the name endo-N-acetylneuraminidase has also been used for this enzyme, this is misleading since its activity is not restricted to acetyl-substituted substrates.
- An exo-alpha-sialidase activity is listed as EC 3.2.1.18.
- See also 4.2.2.15.
Class: Hydrolases (EC 3.-.-.-) > Glycosylases (EC 3.2.-.-) > Glycosidases, i.e. enzymes hydrolyzing O- and S-glycosyl compounds (EC 3.2.1.-)

Swiss-Prot proteins (2 in 2 organisms):
- Escherichia phage K1E (Bacteriophage K1E): GP90 (P49714)
- Escherichia phage K1F (Bacteriophage K1F): Q04830
